jasmonoyl-amino acid conjugates biosynthesis II

Organisms with evidence: Nicotiana attenuata
Source: PlantCyc 17.0

Reactions in order:
1. a jasmonate + L-leucine + ATP => a jasmonoyl-L-leucine + AMP + pyrophosphate (EC 6.3.2.52; RXN-10459)
   enzyme: jasmonoyl-leucine synthetase [Nicotiana attenuata], encoded by JAR6; evidence: PMID 17273867. Note: JAR6 is a jasmonyl-amino acid synthetase that is up-regulated, at the transcriptional level, in response to wounding, or wounding and treatment with the oral secretions of the herbivorous tobacco hornworm. Plants with reduced levels of JAR6 transcripts produce lower amounts of JA-isoleucine, JA-leucine, and JA-valine, suggesting that this enzyme is involved in the production of those compounds in vivo.
   enzyme: jasmonoyl-leucine synthetase [Nicotiana attenuata], encoded by JAR4; evidence: PMID 17273867, 17085687. Note: JAR4 is a jasmonyl-amino acid synthetase that is up-regulated, at the transcriptional level, in response to wounding, or wounding and treatment with the oral secretions of the herbivorous tobacco hornworm. Plants with reduced levels of JAR4 transcripts produce lower amounts of JA-isoleucine [PMID 17273867, 17085687], JA-leucine, and JA-valine, suggesting that this enzyme is involved in the production of those compounds in vivo.
2. a jasmonate + L-valine + ATP => a jasmonoyl-L-valine + AMP + pyrophosphate (EC 6.3.2.52; RXN-10457)
   enzyme: jasmonoyl-valine synthetase [Nicotiana attenuata], encoded by JAR6; evidence: PMID 17273867. Note: JAR6 is a jasmonyl-amino acid synthetase that is up-regulated, at the transcriptional level, in response to wounding, or wounding and treatment with the oral secretions of the herbivorous tobacco hornworm. Plants with reduced levels of JAR6 transcripts produce lower amounts of JA-isoleucine, JA-leucine, and JA-valine, suggesting that this enzyme is involved in the production of those compounds in vivo.
   enzyme: jasmonoyl-valine synthetase [Nicotiana attenuata], encoded by JAR4; evidence: PMID 17273867, 17085687. Note: JAR4 is a jasmonyl-amino acid synthetase that is up-regulated, at the transcriptional level, in response to wounding, or wounding and treatment with the oral secretions of the herbivorous tobacco hornworm. Plants with reduced levels of JAR4 transcripts produce lower amounts of JA-isoleucine [PMID 17273867, 17085687], JA-leucine, and JA-valine, suggesting that this enzyme is involved in the production of those compounds in vivo.
3. a jasmonate + L-isoleucine + ATP => a jasmonoyl-L-isoleucine + AMP + pyrophosphate (EC 6.3.2.52; RXN-10455)
   enzyme: jasmonyl-isoleucine synthetase [Arabidopsis thaliana], encoded by AT2G46370; evidence: PMID 12084835, 17637677, 15258265, 17291501, 19349968, 18247047. Note: JAR1 is a jasmonate:amino acid transferase that plays an important role in jasmonic acid metabolism and jasmonic acid signaling in Arabidopsis thaliana [PMID 15258265, 17291501, 18247047]. It is structurally related to the acyl adenylate-forming firefly luciferase superfamily of enzymes and it has adenylation activity in vitro. In vivo, JAR1 appears to be primarily involved in the production of a jasmonoyl-L-isoleucine (JA-Ile). This compound has been shown to be an active form of jasmonic acid that promotes the interaction between COI1 (an F-box) protein and the JAZ1 repressor protein in Arabidopsis thaliana. In this manner, JA-Ile is believed to help destabilize the JAZ1 repressor and thereby promote JA-responsive transcription. In vitro, JAR1 can catalyze the addition of many different amino acids to jasmonate [PMID 15258265, 17291501, 18247047]. A few of these JA-amino acid conjugates have been identified in Arabidopsis thaliana, including JA-Val, JA-Leu, JA-Phe, and JA-ACC, but their levels do not change in a jar1 mutant suggesting that other enzymes must catalyze the formation of these products in vivo. In vitro analyses of JAR1 show that its Km for isoleucine (0.03 mM), is more than 60-fold lower than its Km for leucine (1.93 mM), phenylalanine (1.84 mM), and valine (2.49 mM) and provide an explanation for the in vivo production of JA-Ile by this enzyme. In addition, although JAR1 can act on (+)-jasmonate and OPC-4 (3-oxo-2-(2Z-pentenyl)-cyclopentane-1-butyric acid) in vitro, it shows the highest rate of activity with (-)-jasmonate. 12-OH-jasmonyl-isoleucine, another JA conjugate identified in Arabidopsis thaliana, can also be formed in vitro by JAR1 but the physiological significance of this reaction is unknown. There is increasing evidence that different stereoisomers of JA-Ile have very different biological activities. For example, initial studies suggested that (-)-JA-Ile was a biologically active phytohormone [PMID 17291501]. However, later work shows that (+)-7-epi-jasmonoyl-L-isoleucine is the biologically active form of the compound. This compound exists at low levels in most commercial preparations of (-)-jasmonoyl-L-isoleucine and may explain the observed biologically activity originally associated with the (-)-JA-Ile stereoisomer. A pure preparation of (-)-JA-Ile does does not promote JAZ/COI1 binding in vitro. Interestingly, the biologically active form, (+)-7-epi-jasmonoyl-L-isoleucine, more closely resembles the potent bacterial phytotoxin coronatine than (-)-jasmonoyl-L-isoleucine does [PMID 19349968, 19377448]. More work will be needed to determine whether JAR1 acts on (+)-7-epi-jasmonate to generate (+)-7-epi-jasmonoyl-L-isoleucine or whether this arises from the spontaneous epimerization of (-)-jasmonoyl-L-isoleucine after it has been synthesized by JAR1. Several jar1 mutants have been identified and studied [PMID 12084835, 18247047, 15258265]. These mutants demonstrate that JAR1 activity is required for wounding responses, protection against ozone damage, resistance to fungi and pathogens, and other jasmonate-related responses (see references in ). Outside of the realm of jasmonate metabolism, JAR1 can also promote the formation of pA4 (adenosine tetraphosphate) from tripolyphosphate (triphosphate) and ATP in vitro. It therefore remains possible that JAR1 could affect the pools of uncommon nucleoside polyphosphates present in Arabidopsis plants, but, no in vivo confirmation of this activity has been reported to date.
   enzyme: jasmonoyl-isoleucine synthetase [Nicotiana attenuata], encoded by JAR6; evidence: PMID 17273867. Note: JAR6 is a jasmonyl-amino acid synthetase that is up-regulated, at the transcriptional level, in response to wounding, or wounding and treatment with the oral secretions of the herbivorous tobacco hornworm. Plants with reduced levels of JAR6 transcripts produce lower amounts of JA-isoleucine, JA-leucine, and JA-valine, suggesting that this enzyme is involved in the production of those compounds in vivo.
   enzyme: jasmonoyl-isoleucine synthetase [Nicotiana attenuata], encoded by JAR4; evidence: PMID 17273867, 17085687. Note: JAR4 is a jasmonyl-amino acid synthetase that is up-regulated, at the transcriptional level, in response to wounding, or wounding and treatment with the oral secretions of the herbivorous tobacco hornworm. Plants with reduced levels of JAR4 transcripts produce lower amounts of JA-isoleucine [PMID 17273867, 17085687], JA-leucine, and JA-valine, suggesting that this enzyme is involved in the production of those compounds in vivo.
   follows step 1
4. a jasmonate + L-glutamine + ATP => a jasmonoyl-glutamine + AMP + pyrophosphate (EC 6.3.2.52; RXN-10449)
   no enzyme is linked to this step in the database
   follows step 1, 2

Genes (3): JAR6, JAR4, AT2G46370

Identifier: PWY-6233
Pathway class: Jasmonate Biosynthesis
Part of: superpathway of jasmonoyl-amino acid conjugates biosynthesis
Linked pathways: a jasmonate -> jasmonic acid biosynthesis; (-)-jasmonate -> jasmonic acid biosynthesis
Expected taxonomic range: Viridiplantae
References: PMID 17085687, 17273867, 17513307, 18812165, 9315685, 18458331, 17637677, 19349968, 18065562, 9733548, 9141491

Summary:
Jasmonates an important class of compounds related to jasmonic acid, are found throughout the plant kingdom as well as in fungi [PMID 17513307]. These compounds may participate in a number of biological processes including resistance to herbivores and some pathogens, protection against ozone, senescence, and reproductive development (reviewed in [PMID 19025383, 17513307]). Many different jasmonate precursors and jasmonate derivatives have biological activity, including jasmonyl (JA)-amino acid conjugates. Different species may have a different array of JA-amino acid conjugates, and the biological activity of each compound may differ between species. For example, jasmonyl-isoleucine (JA-Ile) has been shown to have biological activity in a number of different plants, including Arabidopsis thaliana [PMID 15258265, 18247047], Nicotiana attenuata[PMID 17273867, 17085687], Achyranthes bidentata [PMID 18812165], barley [PMID 9315685], tomato [PMID 18458331], rice [PMID 9013895] and others. In Arabidopsis thaliana, JA-Ile promotes the interaction between COI1 (an F-box) protein and the JAZ1 repressor protein. In this manner, JA-Ile is believed to help destabilize the JAZ1 repressor and thereby promote JA-responsive transcription [PMID 17637677]. COI1 and JAZ homologs have been found in other plants, such as tomato, where they also bind in a JA-Ile-dependent manner, [PMID 18458331], indicating that JA-Ile might have a similar function in other plant species. Additional studies in Arabidopsis thaliana suggest that the specific isomeric forms of the same jasmonate can have very different biological effects [PMID 19349968]. Interestingly, in Polygonum longisetum, a weed commonly found in Japan, a treatment of 100 uM JA-Ile fails to stimulate the normal JA-responsive emissions of volatile sesquiterpenes indicating that even JA-Ile may not be similarly effective in all plants. Other differences in biological activity have been observed across species for many other conjugates including JA-ACC, JA-leucine, and JA-valine. In N.attenuata, jasmonate signaling is an important part of the response to herbivory [PMID 17513307]. The level of JA as well as JA-Ile, JA-Leu, JA-Val, and JA-Gln all rise in response to wounding and treatment with oral secretions from the herbivorous tobacco hornworm. On the other hand, JA-Trp, JA-Met, and JA-ACC have not been detected in this species [PMID 17513307]. JA-Ile is involved in herbivore resistance [PMID 17085687], but JA-Val and JA-Leu do not appear to stimulate herbivore defense responses [PMID 18065562]. It is unclear whether these are storage forms of JA or catabolic intermediates. Another important phytohormone, indole-3-acetic acid (IAA), can be conjugated with several amino acids, as shown in the indole-3-acetate inactivation VIII pathway for Arabidopsis thaliana. Some of these compounds, such as IAA-aspartate are targeted for further breakdown ([PMID 9733548], (see indole-3-acetate inactivation IV), while others, such as, IAA-alanine may serve as storage forms. A family of amido hydrolases can release free, active IAA from some of these "storage" IAA conjugates [PMID 7792259, 10072397]. But, to date, no JA-amido hydrolases (that can release free JA from the amino acid conjugates) have been identified in plants. However, this enzymatic activity has been detected in the fungus, Botryodiplodia theobromae [PMID 9141491]. Further work will be required to determine the metabolic and functional fate of the "inactive" JA-amino acid conjugates identified in N. attenuata. Reduced levels of JAR4 and JAR6 transcripts lead to lower levels of JA-Ile, JA-Leu, and JA-Val, suggesting that the in vivo synthesis of these compounds requires these enzymes. JA-Gln levels are not affected in these mutants, indicating that at least one other enzyme capable of generating jasmonyl-amino acid conjugates exists in this species [PMID 17273867, 17085687].
